Curated chemical-gene interactions, Comparative Toxicogenomics Database
Organism: Xenopus laevis

The compound results in decreased activity of protein:
- KCNH2 (PMID 17376289)

Compound: dofetilide (MeSH C063533)
